# Rofecoxib (JAN/USAN/INN)
KEGG drug D00568
Also called: Vioxx (TN)

Properties
Formula: C17H14O4S
Exact mass: 314.0613
Mol weight: 314.36

Efficacy
Analgesic, Anti-inflammatory, COX-2 inhibitor

Targets
PTGS2 (COX2)

Pathways of the targets
Arachidonic acid metabolism (hsa00590)

Class
Anti-inflammatory
DG01504  Nonsteroidal anti-inflammatory drug (NSAID)
DG01922  Selective COX2 inhibitor
DG01907  Anti-inflammatory drug, coxibs

Classification
Anatomical Therapeutic Chemical (ATC) classification > M MUSCULO-SKELETAL SYSTEM > M01 ANTIINFLAMMATORY AND ANTIRHEUMATIC PRODUCTS > M01A ANTIINFLAMMATORY AND ANTIRHEUMATIC PRODUCTS, NON-STEROIDS > M01AH Coxibs > M01AH02 Rofecoxib
Drug groups > Anti-inflammatory > DG01504  Nonsteroidal anti-inflammatory drug (NSAID) > DG01922  Selective COX2 inhibitor > DG01907  Anti-inflammatory drug, coxibs
Target-based classification of drugs > Enzymes > Oxidoreductases (EC1) > Prostaglandin synthase > PTGS2 (COX2)
New drug approvals in the USA [br08319.html] > New molecular entities and new therapeutic biological products
New drug approvals in the USA, Europe and Japan [br08328.html] > Approval dates by FDA, EMA and PMDA

Comment
Same as: C07590
ATC code: M01AH02

Cross-references
CAS: 162011-90-7
PubChem: 7847634
ChEBI: 8887
PDB-CCD: RCX[PDBj]
LigandBox: D00568
J-GLOBAL: J1.041.252H
